Ddx50: innate immunity interactions
Curated in InnateDB. Organism: Mus musculus.

- Eed physically associates with Ddx50 (physical association). coimmunoprecipitation, stem cell, embryo, PMID 24457600